CcpB regulon
Bacillus subtilis 168, DBTBS 4.1

mediates catabolite repression by glucose, mannitol, and sucrose of gluconate (gnt) and xylose (xyl) operons, in parallel to CcpA

Regulator gene: transcriptional repressor of carbon supply (LacI family)
Factor type: LacI family
Positions: relative to the transcription start

Repressed targets (2):
Operon gntRKPZ
  - gntR, transcriptional regulator (GntR-gluconate): SigA promoter, Chauvaux S, et al. (1998): DB RG
Operon xylAB
  - xylA, xylose isomerase: SigA promoter, Gartner D, et al. (1988): RG; Chauvaux S, et al. (1998): DB RG
